MNXR204426: reaction in the MetaNetX namespace

Reaction: Chloramphenicol 3-Glucuronide (MNXM1560574) [side 1] + H(+) (MNXM1) [side 1] + ADP (MNXM40333) [side 1] + phosphate (MNXM9) [side 1] = Chloramphenicol 3-Glucuronide (MNXM1560574) [side 2] + ATP (MNXM3) [side 1] + H2O (WATER) [side 1]
Mass and charge balanced. Transport between compartments.

The same reaction in each source database:
- VMH CHLPHNCL_GLCabc: Water [cytosol] + ATP [cytosol] + Chloramphenicol 3-Glucuronide [extracellular] => h [cytosol] + ADP [cytosol] + hydrogenphosphate [cytosol] + Chloramphenicol 3-Glucuronide [cytosol]
